Lysine regulon
Clostridium acetobutylicum ATCC 824, RegPrecise 3

Biological process: Lysine biosynthesis
Effector: Lysine
Regulator family: RF00168
Regulog: Lysine - Clostridiaceae
Regulator type: RNA regulatory element
Size: 1 genes in 1 operons
Method: comparative genomics reconstruction; positions are relative to the first gene's start codon

Regulated operons:
Operon lysA
  Element: CCTTTTGTAGAGGTG... at -279 (score 94.3)
  lysA (CAC0608): Diaminopimelate decarboxylase (EC 4.1.1.20)
